MNXR180880: linoleate 13-lipoxygenase

Reaction: (13S)-hydroperoxy-(9Z,11E)-octadecadienoate (MNXM1104179) = linoleic acid (all cis C18:2) n-6 (MNXM527963) + O2 (MNXM735438)
Not balanced or not checked.
Compounds:
- (13S)-hydroperoxy-(9Z,11E)-octadecadienoate (MNXM1104179; chebi:57466), C18H31O4, charge -1, SMILES CCCCC[C@@H](/C=C/C=C\CCCCCCCC(=O)[O-])OO
- linoleic acid (all cis C18:2) n-6 (MNXM527963; seedM:cpd30347)
- O2 (MNXM735438; chebi:15379), O2, charge 0, SMILES O=O

The same reaction in each source database:
- ModelSEED rxn35271 (linoleate 13-lipoxygenase; R_LLOX13): O2 + linoleic acid (all cis C18:2) n-6 = 13(S)-HPODE
